muconomycin A
Mus musculus, Comparative Toxicogenomics Database, MeSH C005348

Muconomycin A affects the secretion of protein:
- Il2, Il4, Il5 (PMID 8560498)

Muconomycin A results in increased expression of mRNA:
- Il2, Il4, Il6 (PMID 8560498)
